Reaction: 1000 1gCELLWALL2 [side 1] = 8.74624310832839 Peptidoglycan bound wall teichoic acid [side 2] + 8.31380373939899 Peptidoglycan bound wall teichoic acid (alanine charged) [side 2] + 7.62327685818712 Peptidoglycan bound wall teichoic acid (N-acetyl-glucosamine charged) [side 2]
Not balanced or not checked. Transport between compartments.

The same reaction in each source database:
- BiGG: 1gCELLWALL2 [cytosol] = 0.00874624310832839 Peptidoglycan bound wall teichoic acid [w] + 0.00831380373939899 Peptidoglycan bound wall teichoic acid (alanine charged) [w] + 0.00762327685818712 Peptidoglycan bound wall teichoic acid (N-acetyl-glucosamine charged) [w]

Names: BIOMASS CELLWALL

Source identifiers: BiGG BIOMASS_CELLWALL
MetaNetX MNXR154868
